Organism: Homo sapiens
Assembly: Heterooctamer

Components:
- RPN1 (Dolichyl-diphosphooligosaccharide--protein glycosyltransferase subunit 1, UniProt P04843), 1 copy
- RPN2 (Dolichyl-diphosphooligosaccharide--protein glycosyltransferase subunit 2, UniProt P04844), 1 copy
- OST4 (Dolichyl-diphosphooligosaccharide--protein glycosyltransferase subunit 4, UniProt P0C6T2), 1 copy
- DDOST (Dolichyl-diphosphooligosaccharide--protein glycosyltransferase 48 kDa subunit, UniProt P39656), 1 copy
- TMEM258 (Dolichyl-diphosphooligosaccharide--protein glycosyltransferase subunit TMEM258, UniProt P61165), 1 copy
- DAD1 (Dolichyl-diphosphooligosaccharide--protein glycosyltransferase subunit DAD1, UniProt P61803), 1 copy
- STT3B (Dolichyl-diphosphooligosaccharide--protein glycosyltransferase subunit STT3B, UniProt Q8TCJ2), 1 copy
- MAGT1 (Dolichyl-diphosphooligosaccharide--protein glycosyltransferase subunit MAGT1, UniProt Q9H0U3), 1 copy

EC: 2.4.99.18
Rhea reactions: RHEA:22980
PDB structures: 6S7T
EMDB maps: EMD-10112
hu.MAP: huMAP3_00538.1, huMAP3_05375.1
Evidence: biological system reconstruction evidence based on inference from background scientific knowledge used in manual assertion (ECO:0005547)
References: PMID 32316603, PMID 31831667, PMID 27085638

Complex: Oligosaccharyltransferase complex B, MAGT1 variant
Complex Portal accession: CPX-5622
Also called: OST-B complex; STT3B Oligosaccharyltransferase complex; STT3B complex

Oligosaccharyl transferase (OST) complex that catalyzes the initial transfer of a defined glycan (Glc3Man9GlcNAc2 in eukaryotes) from the lipid carrier dolichol-pyrophosphate to an asparagine residue within an Asn-X-Ser/Thr consensus motif in nascent polypeptide chains, the first step in protein N-glycosylation. N-glycosylation occurs post-translocationally. The OST-B complex binds MLEC (Q14165) which associates with misfolded glycoproteins and guides these to the proteasome for degradation suggesting that the complex may encounter a relatively high number of unfolded glycoproteins.

Gene Ontology: oligosaccharyl transferase activity (GO:0004576); endoplasmic reticulum membrane (GO:0005789); oligosaccharyltransferase complex (GO:0008250)